# N4x-N4y:*-C1b:C8x+C8x-C8x+C8x
KEGG reaction class RC01134 (atom-type changes at the reaction centre, the different atoms and the matched atoms)

Substrate-product pairs
3-Hydroxy-4H-pyrid-4-one / L-Mimosine

Reactions
L-Mimosine + H2O <=> 3-Hydroxy-4H-pyrid-4-one + Pyruvate + Ammonia (R04350)
L-Mimosine <=> 3-Hydroxy-4H-pyrid-4-one + Dehydroalanine (R13116)
